Transport systems of one family in the Transporter Classification Database (Holins).

Holin of 107 aas and 3 TMSs.
Example: Holin of Natrialba phage PhiCh1
Protein: YP_010078120.1 - holin - Natrialba phage PhiCh1 - 3 TMS

Uncharacterized protein of 99 aas and 3 TM
Example: UP of Halorubrum saccharovorum
Protein: WP_050023867.1 - hypothetical protein - Halorubrum saccharovorum - 3 TMS

Holin of 107 aas and 3 TMSs.
Example: Holin of Halobacterium phage ChaoS9
Protein: YP_010078027.1 - holin - Halobacterium phage ChaoS9 - 3 TMS

Uncharacterized protein of 104 aas and 3 TMSs.
Example: UP of Haloparvum sedimenti
Protein: WP_058366650.1 - hypothetical protein - Haloparvum sedimenti - 3 TMS

Together, these records describe The Putative Archaeal Holin (PAH1) Family (TC 1.E.70).